Text mining of the figure suggests these Homo sapiens genes: YTHDF2, IRF3, MAVS, TBK1, MYD88, TLR4, TNF

Caption: m6A regulates the induction of cytokine responses through multiple mechanisms. 1) m6A, perhaps via interactions with the YTHDF2 protein, inhibits detection of RNAs by RIG-I, whose role is to sense foreign RNAs and activate the MAVS signaling pathway [–, , , ]. 2) m6A promotes the expression of MAVS and TRAFs by promoting the nuclear export of their mRNAs []. This induces signaling of the MAVS pathway, which activates the transcription factor IRF3 through the interaction of MAVS, TRAFs, and the kinase TBK1. Activated IRF3, along with NF-κB, induces transcription at the IFN-β promoter []. 3) METTL3 regulates MyD88 isoform usage in response to LPS stimulation of the TLR4 pathway []. TLR4 signals through proteins such as MyD88, MAPKs, and TRIF to activate the transcription factors NF-κB, AP-1, and IRF3. These transcription factors induce the production of proinflammatory cytokines like TNF, IL-6, and IFN-β []. YTHDF2 also regulates the TLR4 pathway [] (not shown). Proteins whose expression are known to be regulated by m6A or m6A-related enzymes are shown in red text.
Paper: N6-methyladenosine Regulates Host Responses to Viral Infection. Michael J. McFadden, et al. Trends Biochem Sci. ;46(5):366-377. PMC8052259, F1
Pathway figure: m6A regulates innate immune signaling pathways
